# Guanabenz
KEGG drug group DG01230

Class
- Cardiovascular agent
- DG01738  Centrally-acting antiadrenergic
- DG03231  Antihypertensive

Members
- D04375  Guanabenz (USAN/INN)
- D00605  Guanabenz acetate (JP19/USP)  <JP>
